Organism: Mus musculus

Receptors in cell-cell communication lists:
Grm4 (Metabotropic glutamate receptor 4): listed by MEBOCOST; metabolite receptor
Grm6 (Metabotropic glutamate receptor 6): listed by MEBOCOST; metabolite receptor
Grm7 (Metabotropic glutamate receptor 7): listed by MEBOCOST; metabolite receptor
Grm8 (Metabotropic glutamate receptor 8): listed by MEBOCOST; metabolite receptor

Ligand: Phosphoserine